Hydroflumethiazide Action Pathway (SMP0000108, PW000335)

Organism: Homo sapiens
Category: Metabolite Pathway / Drug Action

Description
Hydroflumethiazide (also known as Saluron or Diuredemina) is an organic compound that used for diuretic. It can inhibit the solute carrier family 12 member 3 (also known as sodium-chloride symporter) in the nephron to prevent water reabsorption. Solute carrier family 12 member 3 is also used for sodium reabsorption that count for 5% of total amount. Solute carrier family 12 member 3 transports chloride and sodium from lumen to epithelial cell, and sodium/potassium ATPases facilitate the export of sodium to basolateral interstitium to provide sodium gradient that will increase the osmolarity in interstitium, which lead to establishment of osmotic gradient for water reabsorption.

Reactions
1. Transport: L-Cysteine [Extracellular Space] => L-Cysteine [Cytosol]; transporter: Neutral and basic amino acid transport protein rBAT/B(0,+)-type amino acid transporter 1 (SLC3A1, SLC7A9)
2. Transport: Organic Anion [Cytosol] => Organic Anion [Extracellular Space]; transporter: Solute carrier family 22 member 6 (SLC22A6)
3. Transport: Chloride ion [Cytosol] + Potassium [Cytosol] => Chloride ion [Extracellular Space] + Potassium [Extracellular Space]; transporter: Solute carrier family 12 member 6 (SLC12A6)
4. Transport: Sodium [Extracellular Space] + 2 Chloride ion [Extracellular Space] + Potassium [Extracellular Space] => 2 Chloride ion [Cytosol] + Potassium [Cytosol] + Sodium [Cytosol]; transporter: Solute carrier family 12 member 1 (SLC12A1)
5. Transport: Sodium [Extracellular Space] + Chloride ion [Extracellular Space] => Chloride ion [Cytosol] + Sodium [Cytosol]; transporter: Solute carrier family 12 member 3 (SLC12A3)
6. Transport: Chloride ion [Cytosol] => Chloride ion [Extracellular Space]; transporter: Chloride channel protein ClC-Ka (CLCNKA)
7. Transport: Imino acids [Extracellular Space] + Sodium [Extracellular Space] + Chloride ion [Extracellular Space] => Imino acids [Cytosol] + Chloride ion [Cytosol] + Sodium [Cytosol]; transporter: Sodium- and chloride-dependent transporter XTRP3 (SLC6A20)
8. Transport: 3 Sodium [Cytosol] + 2 Potassium [Extracellular Space] => 3 Sodium [Extracellular Space] + 2 Potassium [Cytosol]; transporter: Sodium/potassium ATPase (ATP1B2, ATP1A1, ATP1B1, FXYD2, ATP1A4, ATP1A2, ATP1B3, ATP1A3)
9. Transport: Organic Cation [Cytosol] => Organic Cation [Extracellular Space]; transporter: Solute carrier family 22 member 2 (SLC22A2)
10. Transport: Sodium [Extracellular Space] => Sodium [Cytosol]; transporter: Epithelial Sodium Channel (SCNN1G, SCNN1D, SCNN1B, SCNN1A)
11. Transport: Hydroflumethiazide [Cytosol] => Hydroflumethiazide [Extracellular Space]; transporter: Solute carrier family 22 member 6 (SLC22A6)
12. Transport: Large Neutral Amino Acids [Cytosol] => Large Neutral Amino Acids [Extracellular Space]; transporter: SLC3A2/4F2hc Large neutral amino acids transporter small subunit 1 (SLC7A5, SLC3A2), SLC3A2/4F2hc Large neutral amino acids transporter small subunit 2 (SLC7A8, SLC3A2)
13. Transport: Sodium [Extracellular Space] + L-Amino acid [Extracellular Space] => L-Amino acid [Cytosol] + Sodium [Cytosol]; transporter: Excitatory amino acid transporter 3 (SLC1A1)
14. Transport: L-Amino acid [Cytosol] + Sodium [Cytosol] => Sodium [Extracellular Space] + L-Amino acid [Extracellular Space]; transporter: Sodium-coupled neutral amino acid transporter 4 (SLC38A4)
15. Transport: L-Amino acid [Cytosol] + Sodium [Cytosol] => Sodium [Extracellular Space] + L-Amino acid [Extracellular Space]; transporter: SLC3A2/4F2hc Y+L amino acid transporter 2 (SLC3A2, SLC7A6), SLC3A2/4F2hc Y+L amino acid transporter 1 (SLC7A7, SLC3A2)
16. Transport: Hydrogen carbonate [Extracellular Space] => Hydrogen carbonate [Cytosol]
17. Transport: Hydrogen carbonate [Cytosol] => Hydrogen carbonate [Extracellular Space]
18. Transport: Urea [Cytosol] => Urea [Extracellular Space]; transporter: Urea transporter 2 (SLC14A2)
19. Transport: Urea [Extracellular Space] => Urea [Cytosol]; transporter: Urea transporter 2 (SLC14A2)

Regulation
Inhibition (-): Hydroflumethiazide inhibition of Solute carrier family 12 member 3; Solute carrier family 12 member 3 (SLC12A3) [Cell Membrane]; Hydroflumethiazide [Extracellular Space]

Linked pathways
Hydroflumethiazide inhibition of Solute carrier family 12 member 3; Transcription/Translation (SMP0000019) via Epithelial Sodium Channel, Sodium/potassium ATPase, Active Mineralocorticoid receptor (Homo sapiens)_Aldosterone

Proteins
Sodium/potassium-transporting ATPase subunit alpha-3 (ATP1A3, P13637); Solute carrier family 22 member 2 (SLC22A2, O15244); ATPase, (Na+)/K+ transporting, beta 4 polypeptide (B7ZKV8); Chloride channel protein ClC-Ka (CLCNKA, P51800); Sodium/potassium-transporting ATPase subunit gamma (FXYD2, P54710); Large neutral amino acids transporter small subunit 2 (SLC7A8, Q9UHI5); Sodium/potassium-transporting ATPase subunit beta-3 (ATP1B3, P54709); Solute carrier family 12 member 6 (SLC12A6, Q9UHW9); Sodium- and chloride-dependent transporter XTRP3 (SLC6A20, Q9NP91); Solute carrier family 22 member 6 (SLC22A6, Q4U2R8); 4F2 cell-surface antigen heavy chain (SLC3A2, P08195); Y+L amino acid transporter 1 (SLC7A7, Q9UM01); Y+L amino acid transporter 2 (SLC7A6, Q92536); Sodium/potassium-transporting ATPase subunit beta-1 (ATP1B1, P05026); Amiloride-sensitive sodium channel subunit delta (SCNN1D, P51172); Solute carrier family 12 member 3 (SLC12A3, P55017); Amiloride-sensitive sodium channel subunit beta (SCNN1B, P51168); Sodium/potassium-transporting ATPase subunit beta-2 (ATP1B2, P14415); Excitatory amino acid transporter 3 (SLC1A1, P43005); Sodium/potassium-transporting ATPase subunit alpha-4 (ATP1A4, Q13733); Urea transporter 2 (SLC14A2, Q15849); Sodium/potassium-transporting ATPase subunit alpha-1 (ATP1A1, P05023); Sodium-coupled neutral amino acid transporter 4 (SLC38A4, Q969I6); Amiloride-sensitive sodium channel subunit alpha (SCNN1A, P37088); B(0,+)-type amino acid transporter 1 (SLC7A9, P82251); Neutral and basic amino acid transport protein rBAT (SLC3A1, Q07837); Large neutral amino acids transporter small subunit 1 (SLC7A5, Q01650); Mineralocorticoid receptor (NR3C2, P08235); Amiloride-sensitive sodium channel subunit gamma (SCNN1G, P51170); Sodium/potassium-transporting ATPase subunit alpha-2 (ATP1A2, P50993); Solute carrier family 12 member 1 (SLC12A1, Q13621)

Metabolites
Aldosterone; Chloride ion; Hydroflumethiazide; Hydrogen carbonate; Imino acids; L-Amino acid; L-Cysteine; Large Neutral Amino Acids; Organic Anion; Organic Cation; Potassium; Sodium; Urea

References
PMID 10653443, PMID 1092541, PMID 8812482, PMID 12112667, PMID 8528245, PMID 15644426, PMID 17502342, PMID 15914676, PMID 2430951, PMID 7536695, PMID 14702039, PMID 12953268, PMID 12539047, PMID 15174025